Glycosaminoglycan biosynthesis - chondroitin sulfate (SABIO-RK pathway)

1. n UDP-N-acetyl-D-glucosamine + n UDPglucuronate <-> 2n UDP + Hyaluronate
   hyaluronan synthase (EC 2.4.1.212): Pasteurella multocida; Streptococcus equisimilis; Streptococcus pyogenes